MNXR203240: reaction in the MetaNetX namespace

Reaction: a 2-hydroxy-fatty acyl-CoA + sphinganine = an N-(2-hydroxyacyl)-sphinganine + CoA
Not balanced or not checked.
Compounds:
- a 2-hydroxy-fatty acyl-CoA (MNXM1133401; chebi:157766), C23H33N7O18P3S*, charge -4, SMILES [*]C(O)C(=O)SCCNC(=O)CCNC(=O)[C@H](O)C(C)(C)COP(=O)([O-])OP(=O)([O-])OC[C@H]1O[C@@H](N2C=NC3=C2N=CN=C3N)[C@H](O)[C@@H]1OP(=O)([O-])[O-]
- sphinganine (MNXM733692; chebi:57817), C18H40NO2, charge 1, SMILES CCCCCCCCCCCCCCC[C@@H](O)[C@@H]([NH3+])CO
- an N-(2-hydroxyacyl)-sphinganine (MNXM163453; chebi:83247), C20H40NO4*, charge 0, SMILES [*]C(O)C(=O)N[C@@H](CO)[C@H](O)CCCCCCCCCCCCCCC
- CoA (MNXM727276; chebi:57287), C21H32N7O16P3S, charge -4, SMILES CC(C)(COP(=O)([O-])OP(=O)([O-])OC[C@H]1O[C@@H](N2C=NC3=C2N=CN=C3N)[C@H](O)[C@@H]1OP(=O)([O-])[O-])[C@@H](O)C(=O)NCCC(=O)NCCS

The same reaction in each source database:
- Rhea 80859: a 2-hydroxy-fatty acyl-CoA + sphinganine = an N-(2-hydroxyacyl)-sphinganine + CoA + H(+)
